Gardner2000 - genetic toggle switch in E.coli (BioModels BIOMD0000000507)

Organism: Escherichia coli
Publication: PMID 10659857
Annotated as: GO:0010468

Gardner2000 - genetic toggle switch in E.coli
The behaviour of the genetic toggle switch and the conditions for bistability has been studies using a synthetic, bistable gene circuit.
This model is described in the article:
Construction of a genetic toggle switch in Escherichia coli.
Gardner TS, Cantor CR, Collins JJ
Nature. 2000 Jan 20;403(6767):339-42.
Abstract:
It has been proposed' that gene-regulatory circuits with virtually any desired property can be constructed from networks of simple regulatory elements. These properties, which include multistability and oscillations, have been found in specialized gene circuits such as the bacteriophage lambda switch and the Cyanobacteria circadian oscillator. However, these behaviours have not been demonstrated in networks of non-specialized regulatory components. Here we present the construction of a genetic toggle switch-a synthetic, bistable gene-regulatory network-in Escherichia coli and provide a simple theory that predicts the conditions necessary for bistability. The toggle is constructed from any two repressible promoters arranged in a mutually inhibitory network. It is flipped between stable states using transient chemical or thermal induction and exhibits a nearly ideal switching threshold. As a practical device, the toggle switch forms a synthetic, addressable cellular memory unit and has implications for biotechnology, biocomputing and gene therapy.

Compartments: compartment (size 1)

Species
- U: symbol species_1; initial 0; UniProt P03023 lacI. concentration of repressor 1
- V: symbol species_2; initial 0; UniProt P04483 tetR. concentration of repressor 2
- IPTG: symbol species_3; initial 0; CHEBI:61448

Reactions
1. production of U (production): (nothing) => U
   modifiers: V (lowers the rate)
   rate = compartment_1 * function_1(parameter_1, species_2, parameter_3)
2. degradation of U (degradation): U => (nothing)
   modifier: U
   rate = compartment_1 * k1 * species_1
   with k1 = 1
3. production of V (production): (nothing) => V
   rate = compartment_1 * function_2(parameter_2, parameter_7, parameter_4)
4. degration of V (degradation): V => (nothing)
   modifier: V
   rate = compartment_1 * k1 * species_2
   with k1 = 1

Rules and equations
- parameter_7 = species_1 / (1 + species_3 / ModelValue_4)^ModelValue_5

Functions
- function_1(alpha, X, n) = alpha / (1 + X^n)
- function_2(alpha, X, n) = alpha / (1 + X^n)

Parameters
parameter_1 (alpha1) = 156.25; parameter_2 (alpha2) = 15.6; parameter_3 (beta) = 2.5; parameter_4 (gamma) = 1; parameter_5 (K) = 2.9618e-05; parameter_6 (nu) = 2.0015; ModelValue_4 (Initial for K) = 2.9618e-05; ModelValue_5 (Initial for nu) = 2.0015

Initial assignments
- ModelValue_4 = parameter_5
- ModelValue_5 = parameter_6